DEDD2: innate immunity interactions
Curated in InnateDB. Organism: Homo sapiens.

DEDD physically interacts with DEDD2 (physical interaction). anti tag coimmunoprecipitation, kidney cell line, PMID 12527898; gst pull down, PMID 12527898; pull down, PMID 11965497; pull down, PMID 12527898
DEDD2 physically interacts with CASP10 (physical interaction). anti tag coimmunoprecipitation, kidney cell line, PMID 12527898
DEDD2 physically interacts with CASP8 (physical interaction). anti tag coimmunoprecipitation, kidney cell line, PMID 12527898; pull down, PMID 11965497
DEDD2 physically interacts with DEDD2 (physical interaction). anti tag coimmunoprecipitation, kidney cell line, PMID 12527898; gst pull down, PMID 12527898; pull down, PMID 11965497